Paper: PMC5510011
Pathway figure: and  summarize the proposed catalytic cycle for the process with a monodentate ligand, namely triphenylphosphine, calculated using 6-31G**/B3LYP-D3 density functional theory (see the ESI for full computational details)
